SLC2A4RG (SLC2A4 regulator)
Signalling relations curated in SPIKE. Organism: Homo sapiens.

- Upstream: MYC activates (+) SLC2A4RG by transcription regulation. MYC putative target genes [Zeller 2006, PMID 17093053]
- Downstream: SLC2A4RG activates (+) the regulation of SLC2A4 by MEF2A by physical interaction, acting on MEF2A [Armoni 2007, PMID 17317207]